The Tripartite ATP-independent Periplasmic Transporter (TRAP-T) Family (TC 2.A.56)

Transporter Classification Database family. Class 2: Electrochemical Potential-driven Transporters; subclass 2.A: Porters (uniporters, symporters, antiporters). Superfamily: IT Superfamily.

TRAP-T family permeases generally consist of three components, and these systems have so far been found in Gram-negative bacteria, Gram-positive bacteria and archaea. Several members of the family have been both sequenced and functionally characterized. The first system to be characterized was the DctPQM system of Rhodobacter capsulatus (Forward et al., 1997), and it is the prototype for the TRAP-T family (Kelly and Thomas, 2001; Rabus et al., 1999).

DctP is a periplasmic dicarboxylate (malate, fumarate, succinate) binding receptor that is biochemically well-characterized. The 3-dimensional structure of a homologue, SiaTP (TC #2.A.56.1.3) has been solved (Muller et al., 2006). DctQ is an integral cytoplasmic membrane protein (25 kDa) with 4 putative transmembrane α-helical spanners (TMSs). DctM is a second integral cytoplasmic membrane protein (50 kDa) with 12 putative TMSs. These three proteins have been shown to be both necessary and sufficient for the proton motive force-dependent uptake of dicarboxylates into R. capsulatus. An involvement of ATP in transport energization was excluded. The substrate-binding protein, SiaP, imposes directionality on an electrochemical sodium gradient-driven TRAP transporter, SiaPQM (Mulligan et al., 2009).

In several TRAP-T systems, fused Q-M-type proteins instead of two separate Q- and M-type proteins are found, while in others, Q-P-type fusion proteins are found. The operon encoding the Synechocystis system includes a protein homologous to the glutamine binding protein, and biochemical evidence has suggested that a glutamate transporter from Rhodobacter sphaeroides is a periplasmic binding protein-dependent, pmf-dependent secondary carrier (Jacobs et al., 1996). Homologous systems in Halomonas elongata and Rhodobacter spheroides take up ectoine/hydroxyectoine and taurine, respectively (Bruggemann et al., 2004; Grammann et al., 2002). The DctP dicarboxylate receptor is homologous to both the YiaO monocarboxylate receptor and the TeaA ectoine receptor. Thus, the TRAP-T family of permeases may be involved in the uptake of widely divergent compounds, mostly carboxylate derivatives (Kelly and Thomas, 2001; Thomas et al., 2006; Mulligan et al., 2007).

The crystal structure of SiaP (the receptor for SiaTP; TC #2.A.56.1.3) reveals an overall topology similar to ATP binding cassette receptors, which is not apparent from the sequence, demonstrating that primary and secondary transporters can share a common structural component (Müller et al., 2006). The structure of SiaP in the presence of the sialic acid analogue 2,3-didehydro-2-deoxy-N-acetylneuraminic acid reveals the ligand bound in a deep cavity with its carboxylate group forming a salt bridge with a highly conserved Arg residue. Sialic acid binding, which obeys simple bimolecular association kinetics, is accompanied by domain closure about a hinge region and the kinking of an α-helix hinge component. The structure provides insight into the evolution, mechanism, and substrate specificity of TRAP-transporters (Müller et al., 2006).

The generalized transport reaction presumed to be catalyzed by TRAP-T family permeases is:

solute (out) + nH+ (out) → solute (in) + nH+ (in).